Pathway figure: Biosynthetic pathway of ganglio-series gangliosides
Paper: Roles of Gangliosides in Hypothalamic Control of Energy Balance: New Insights. Kei-ichiro Inamori, et al. Int J Mol Sci. 2020 Aug;21(15):5349. PMC7432706, F1
Possible Homo sapiens genes, matched automatically to the figure's text: UGCG, B4GALT5, ST3GAL5, B4GALNT1, B3GALT4, ST8SIA3

Caption: Biosynthetic pathway of ganglio-series gangliosides. GCS (Ugcg), a glucosyltransferase, catalyzes the first step in synthesis of ganglio-series gangliosides. Subsequently, LacCerS (B4galt5/6) adds a galactose residue onto GlcCer to form LacCer. GM3S (St3gal5) is a sialyltransferase required for initiation of synthesis of a- and b-series gangliosides. GD3S (St8sia1) is a sialyltransferase required for synthesis of b-series gangliosides. Four species (GM1, GD1a, GD1b, GT1b) comprise the majority of total brain gangliosides in mammals.
